Curated chemical-gene interactions, Comparative Toxicogenomics Database
Organism: Oreochromis niloticus

The compound results in increased expression of mRNA:
- GSS, IL1B, IL8, TGFB1, TNF (PMID 32424629)
- CASP3A, IFNE (PMID 32371257)

The compound results in decreased activity of protein:
- ACHE (PMID 16402316)
- CAT (PMID 29433082)

The compound affects the expression of mRNA:
- IL-8, TNFB (PMID 29433082)

The compound results in decreased expression of mRNA:
- GSR (PMID 32424629)

Interactions in context:
- [Mannans co-treated with the compound] results in increased expression of CASP3A mRNA (PMID 32470510)
- Mannans inhibits the reaction [the compound results in increased expression of CASP3A mRNA] (PMID 32470510)
- Menthol inhibits the reaction [the compound results in increased expression of CASP3A mRNA] (PMID 32371257)
- [Mannans co-treated with the compound] results in increased expression of IFNE mRNA (PMID 32470510)
- Mannans promotes the reaction [the compound results in increased expression of IFNE mRNA] (PMID 32470510)
- Menthol promotes the reaction [the compound results in increased expression of IFNE mRNA] (PMID 32371257)
- the compound promotes the reaction [Menthol results in increased expression of IL-8 mRNA] (PMID 32371257)
- [Mannans co-treated with the compound] results in increased expression of IL-8 mRNA (PMID 32470510)

Effects on cell and tissue processes:
- the compound results in increased apoptotic nuclear changes, in Liver (PMID 29433082)
- the compound results in decreased erythrocyte homeostasis, in Blood (PMID 29433082, 32371257, 32470510)
- [Mannans co-treated with the compound] results in decreased erythrocyte homeostasis, in Blood (PMID 32470510)
- Mannans inhibits the reaction [the compound results in decreased erythrocyte homeostasis], in Blood (PMID 32470510)
- the compound results in increased glutathione metabolic process, in Gills (PMID 29433082)
- [the compound results in increased glutathione metabolic process] which results in increased abundance of Glutathione, in Gills (PMID 29433082)
- [the compound results in increased negative regulation of transferase activity] which results in decreased glutathione transferase activity, in Liver (PMID 29433082)
- [the compound results in increased negative regulation of transferase activity] which results in decreased glutathione transferase activity, in Gills (PMID 29433082)
- the compound affects hemoglobin metabolic process, in Blood (PMID 32371257, 32470510)
- the compound inhibits the reaction [Mannans affects hemoglobin metabolic process], in Blood (PMID 32470510)
- [Mannans co-treated with the compound] affects hemoglobin metabolic process, in Blood (PMID 32470510)
- Mannans inhibits the reaction [the compound affects hemoglobin metabolic process], in Blood (PMID 32470510)
- the compound results in decreased leukocyte homeostasis, in Blood (PMID 32371257, 32470510)
- the compound results in increased lipid oxidation, in Liver (PMID 29433082)
- the compound results in increased lipid oxidation, in Gills (PMID 29433082)
- [the compound results in increased lipid oxidation] which results in increased abundance of Malondialdehyde, in Liver (PMID 29433082)
- [the compound results in increased lipid oxidation] which results in increased abundance of Malondialdehyde, in Gills (PMID 29433082)
- the compound results in decreased lymphocyte homeostasis, in Blood (PMID 29433082)
- the compound results in decreased maintenance of animal organ identity, in Gills (PMID 29433082)
- the compound results in increased negative regulation of lysozyme activity, in Serum (PMID 29433082, 32371257)
- Menthol inhibits the reaction [the compound results in increased negative regulation of lysozyme activity], in Serum (PMID 32371257)
- the compound results in increased negative regulation of protein secretion, in Blood (PMID 32470510)
- the compound results in increased negative regulation of superoxide dismutase activity, in Liver (PMID 29433082)
- the compound results in increased negative regulation of superoxide dismutase activity, in Gills (PMID 29433082)
- the compound results in increased negative regulation of transferase activity, in Liver (PMID 29433082)
- the compound results in increased negative regulation of transferase activity, in Gills (PMID 29433082)
- the compound results in decreased neutrophil homeostasis, in Blood (PMID 29433082)
- the compound results in increased positive regulation of cellular extravasation, in Liver, Leukocytes, Mononuclear (PMID 29433082)
- the compound results in increased positive regulation of cellular extravasation, in Kidney, Leukocytes, Mononuclear (PMID 29433082)
- the compound inhibits the reaction [Menthol results in increased positive regulation of lysozyme activity], in Serum (PMID 32371257)
- the compound results in increased positive regulation of macrophage activation, in Kidney (PMID 29433082)
- the compound results in increased positive regulation of macrophage activation, in Liver (PMID 29433082)
- the compound results in increased positive regulation of mucus secretion, in Gills (PMID 29433082)
- the compound results in increased positive regulation of necrotic cell death, in Gills (PMID 29433082)
- the compound results in increased positive regulation of necrotic cell death, in Hepatopancreas (PMID 29433082)
- the compound inhibits the reaction [Menthol results in increased positive regulation of protein secretion], in Serum (PMID 32371257)
- the compound results in increased positive regulation of respiratory burst, in Blood (PMID 29433082)
- the compound results in decreased urate metabolic process, in Serum (PMID 32470510)
- the compound results in decreased urate metabolic process, in Blood (PMID 32371257)
- [the compound results in decreased urate metabolic process] which results in increased abundance of Urea, in Serum (PMID 32470510)
- [the compound results in decreased urate metabolic process] which results in increased abundance of Urea, in Blood (PMID 32371257)
- Menthol inhibits the reaction [the compound results in decreased urate metabolic process], in Blood (PMID 32371257)
- Menthol inhibits the reaction [[the compound results in decreased urate metabolic process] which results in increased abundance of Urea], in Blood (PMID 32371257)

Compound: Chlorpyrifos (MeSH D004390)
